phenylhydroquinone
Mus musculus, Comparative Toxicogenomics Database, MeSH C066330

Phenylhydroquinone results in increased activity of protein:
- Mapk1, Mapk3 (PMID 23665931)

Phenylhydroquinone results in increased phosphorylation of protein:
- Trp53 (PMID 23665931)

Effects on cell and tissue processes:
- phenylhydroquinone results in increased apoptotic process, in Thymocytes (PMID 23665931)
- phenylhydroquinone results in increased regulation of cell cycle, in Thymocytes (PMID 23665931)
